Relations of Homo sapiens FGF7P3 in Comparative Toxicogenomics Database, through Pathway Commons

FGF7P3 is affected by 17beta-estradiol [PMID 31614463]; benzo[a]pyrene diol epoxide I [PMID 20382639]; sunitinib [PMID 31533062]; trichostatin A [PMID 24935251].